# Hafnia alvei infection
KEGG disease H01414
Category: Bacterial infectious disease

The genus Hafnia, a member of the family Enterobacteriaceae, is occasionally implicated in both intestinal and extraintestinal infections in humans. Hafnia alvei is a facultative anaerobic opportunistic pathogen that is also known to play a role in microbial food spoilage. This species has been isolated from a wide range of nosocomial infections, including septicaemia, as well as respiratory, enteric, and urinary tract infections.

Pathogens
- Hafnia alvei

Classification
- Genome-based classification of infectious diseases > Bacterial infections > Infections caused by enterobacteria

Cross-references
- MeSH: D018805 D004756

References
- Tan JY et al. Gene clusters of Hafnia alvei strain FB1 important in survival and pathogenesis: a draft genome perspective. Gut Pathog 6:29 (2014) doi:10.1186/1757-4749-6-29
- Janda JM and Abbott SL. The genus Hafnia: from soup to nuts. Clin Microbiol Rev 19:12-8 (2006) doi:10.1128/CMR.19.1.12-28.2006
